MNXR185835: L-gulonate 3-dehydrogenase

Reaction: NADH (MNXM10) = L-gulonate (MNXM1927) + NAD(+) (MNXM8)
Not balanced or not checked.
Compounds:
- NADH (MNXM10; chebi:57945), C21H27N7O14P2, charge -2, SMILES NC(=O)C1=CN([C@@H]2O[C@H](COP(=O)([O-])OP(=O)([O-])OC[C@H]3O[C@@H](N4C=NC5=C4N=CN=C5N)[C@H](O)[C@@H]3O)[C@@H](O)[C@H]2O)C=CC1
- L-gulonate (MNXM1927; chebi:13115), C6H11O7, charge -1, SMILES O=C([O-])[C@@H](O)[C@@H](O)[C@H](O)[C@@H](O)CO
- NAD(+) (MNXM8; chebi:57540), C21H26N7O14P2, charge -1, SMILES NC(=O)C1=CC=C[N+]([C@@H]2O[C@H](COP(=O)([O-])OP(=O)([O-])OC[C@H]3O[C@@H](N4C=NC5=C4N=CN=C5N)[C@H](O)[C@@H]3O)[C@@H](O)[C@H]2O)=C1
EC numbers: 1.1.1.45 (L-gulonate 3-dehydrogenase)

The same reaction in each source database:
- ModelSEED rxn44625: NAD + Gulonate = NADH + H+
